The Oms66 Porin (Oms66P) Family (TC 1.B.51)
===========================================

Transporter Classification Database family. Class 1: Channels/Pores; subclass 1.B: β-Barrel Porins.

Skare et al. (1997) reported the purification and characterization of a 66-kDa protein, designated Oms66, for outer membrane-spanning 66-kDa protein, that functions as a porin in the outer membrane (OM) of Borrelia burgdorferi. It exhibited an average single-channel conductance of 10 nS in 1 M KCl. Oms66 is virtually nonselective between cations and anions. Proteoliposomes containing Oms66 exhibit porin activity nearly identical to that of native, purified Oms66, indicating that reconstituted Oms66 retained native conformation (Skare et al., 1997).

The generalized reaction catalyzed by Oms66 is: small molecules (out) small molecules (periplasm)